PYGM: pathway-derived functional interactions
Reactome functional interaction network. Organism: Homo sapiens.

- PYGM acts on [catalysis] GYG1.
- PYGM is acted on by [catalysis] PHKA1, PHKA2, PHKB, PHKG1, PHKG2.
- PYGM is functionally linked, without direction, to [same reaction] CALM3.